MNXR116527: malate dehydrogenase [NAD(P)+]

Reaction: (S)-malate (MNXM1107192) + NAD(P) (MNXM137) = NAD(P)H (MNXM162231) + oxaloacetate (MNXM46)
Not balanced or not checked.
Compounds:
- (S)-malate (MNXM1107192; chebi:15589), C4H4O5, charge -2, SMILES O=C([O-])C[C@H](O)C(=O)[O-]
- NAD(P) (MNXM137; metacycM:NAD-P-OR-NOP), C21H25N7O14P2*, charge -1, SMILES [*]O[C@@H]1[C@H](O)[C@@H](COP(=O)([O-])OP(=O)([O-])OC[C@H]2O[C@@H]([N+]3=CC=CC(C(N)=O)=C3)[C@H](O)[C@@H]2O)O[C@H]1N1C=NC2=C(N)N=CN=C21
- NAD(P)H (MNXM162231; metacycM:NADH-P-OR-NOP), C21H26N7O14P2*, charge -2, SMILES [*]O[C@@H]1[C@H](O)[C@@H](COP(=O)([O-])OP(=O)([O-])OC[C@H]2O[C@@H](N3C=CCC(C(N)=O)=C3)[C@H](O)[C@@H]2O)O[C@H]1N1C=NC2=C1N=CN=C2N
- oxaloacetate (MNXM46; chebi:16452), C4H2O5, charge -2, SMILES O=C([O-])CC(=O)C(=O)[O-]
EC numbers: 1.1.1.299 (malate dehydrogenase [NAD(P)(+)])

The same reaction in each source database:
- MetaCyc RXN-10813: (S)-malate + NAD(P)+ <=> oxaloacetate + NAD(P)H + H+
- ModelSEED rxn21133 (malate dehydrogenase [NAD(P)+]; (S)-malate:NAD(P)+ oxidoreductase; MdH II, NAD(P)+-dependent malate dehyrogenase; RXN-10813.c): L-Malate + NAD-P-OR-NOP = Oxaloacetate + H+ + NADH-P-OR-NOP
